Pathway figure: Metabolic disturbances in PD
Paper: Comprehensive metabolic profiling of Parkinson’s disease by liquid chromatography-mass spectrometry. Yaping Shao, et al. Mol Neurodegener. 2021;16:4. PMC7825156, F6
Candidate Homo sapiens genes, from OCR of the figure and alias matching: CYP7A1, CYP27A1, HSD3B7, FABP3, CYP7B1, DIO1, LOX, GCA

Caption: Metabolic disturbances in PD. a Alterations in PUFA metabolism. b. Alterations in bile acid synthesis pathway. The red frame indicates cytotoxic bile acid, the green frame indicates neuroprotective bile acid. c The proteolytic metabolism products were increased in PD. d Alterations in tryptophan metabolism
